MNXR110194: menth-8-en-2-ol:NAD+ oxidoreductase

Reaction: NADH (MNXM10) + (1R,4S)-isodihydrocarvone (MNXM1159) + H(+) (MNXM1) = (1R,2R,4S)-isodihydrocarveol (MNXM4903) + NAD(+) (MNXM8)
Mass and charge balanced.
EC numbers: 1.1.1.296 (dihydrocarveol dehydrogenase)

The same reaction in each source database:
- KEGG R06377 (menth-8-en-2-ol:NAD+ oxidoreductase): (1R,2R,4S)-Iso-dihydrocarveol + NAD+ <=> (1R,4S)-Iso-dihydrocarvone + NADH + H+
- MetaCyc RXN-9426: (-)-isodihydrocarveol + NAD+ => (-)-isodihydrocarvone + NADH + H+
- Rhea 32411: (1R,2R,4S)-isodihydrocarveol + NAD(+) = (1R,4S)-isodihydrocarvone + NADH + H(+)
- ModelSEED rxn39695 (menth-8-en-2-ol:NAD+ oxidoreductase): NAD + (1R,2R,4S)-Iso-dihydrocarveol = NADH + H+ + (1R,4S)-Iso-dihydrocarvone
